Caption: Complement activation and inhibition. The complement cascade has been traditionally considered to be activated by the classical, alternative and lectin pathway. The alternative pathway serves as an amplification loop for the lectin and classical pathway accounting for almost 80% of complement activation products. Spontaneous hydrolysis of C3 resulting from different triggers allows propagation of C3 convertase (C3bBb) and as a result the alternative pathway is constantly “on”. C3 convertase sustains the amplification loop together with factors B and D. Terminal complement pathway begins with propagation of C5 convertase which in turn cleaves C5 into C5a, a potent inflammatory mediator, and C5b; C5b together with C6-9 form C5b-9 (membrane attack complex/MAC), a cytolytic complex. Eculizumab, ravulizumab, ABP959, SKY59/RO7112650, tesidolumab, REGN3918, mubodina, coversin, RA101495, cemdisiran and zimura inhibit C5; AMY-101 and APL-2 inhibit C3 and C3 convertase activity; mini-FH/AMY-201 inhibits alternative pathway C3 convertase; LPN023 and IONIS-FB-LRx inhibit factor B; danicopan and lampalizumab inhibit factor D; mirococept inhibits C3 and C5 convertases; avacopan inhibits C5a receptor and IFX-1 C5a.
Paper: Complement in Sickle Cell Disease: Are We Ready for Prime Time?. Christos Varelas, et al. J Blood Med. 2021;12:177-187. PMC8001680, F1
Pathway figure: Complement activation and inhibition
